Candidate Homo sapiens genes, from OCR of the figure and alias matching: HMBS, UROS, UROD, SLC36A1, ABCB6, SLC25A38, ABCB10, CPOX, TMEM14C, ALAS2, VIT, PPOX, FECH, STEAP3

Caption: Heme biosynthetic pathway in erythroid cells. Schematic representation of the heme biosynthetic pathway in erythroid cells. Heme synthesis begins with the condensation of glycine and succinyl-CoA to form ALA. Next, ALA is transported outside of the mitochondria and catalyzed to form coproporphyrinogen III. CPOX converts coproporphyrinogen III to protoporphyrinogen IX, which is subsequently oxidized into protoporphyrin IX by PPOX. Finally, ferrous iron is incorporated into protoporphyrinogen IX to form heme in a reaction catalyzed by FECH. FECH is localized in the inner mitochondrial membrane and associates with MFRN1 and ABCB10. SLC25A38 and ABCB10 have been proposed as mitochondrial ALA exporters located on the inner mitochondrial membrane. ABCB6 and TMEM14C have been proposed as putative coproporphyrinogen III and protoporphyrinogen IX importers, respectively. FLVCR1b is a mitochondrial heme exporter. Tf-bound Fe3+ is bound to TfR, released into endosome, and reduced to Fe2+ by STEAP3. Subsequently, Fe2+ exits the endosome via DMT1 and enters the mitochondria via MFRN1. ALAS2: erythroid-specific δ-aminolevulinate synthase, ALA: δ-aminolevulinic acid, PBGS: porphobilinogen synthase, HMBS: hydroxymethylbilane synthase, UROS: uroporphyrinogen synthase, UROD: uroporphyrinogen decarboxylase, CPOX: coproporphyrinogen oxidase, PPOX: protoporphyrinogen IX oxidase, FECH: ferrochelatase, MFRN1: mitoferrin 1, Vit. B6: vitamin B6, SLC25A38: solute carrier family 25 member 38, ABCB10: ATP-binding cassette subfamily B member 10, TMEM14C: transmembrane protein 14C, FLVCR1b: feline leukemia virus subgroup C receptor, Tf: transferrin, TfR: transferrin receptor, STEAP3: six-transmembrane epithelial antigen of prostate 3, and DMT1: divalent metal transporter 1. Adapted and modified from [–].
Paper: Biology of Heme in Mammalian Erythroid Cells and Related Disorders. Tohru Fujiwara, et al. Biomed Res Int. 2015;2015:278536. PMC4628764, F1
Pathway figure: Heme biosynthetic pathway in erythroid cells
